Undecaprenyl-diphospho-N-acetylmuramoyl--N-acetylglucosamine-L-ala-D-glu-meso-2-6-diaminopimeloyl-D-ala-D-ala (cpd03495) in ModelSEED biochemistry

formula C95H152N8O28P2, charge -4, mass 1914.0; SMILES CC(=O)N[C@H]1[C@H](O[C@H]2[C@H](O[C@H](C)C(=O)N[C@@H](C)C(=O)N[C@H](CCC(=O)N[C@@H](CCC[C@@H]([NH3+])C(=O)[O-])C(=O)N[C@H](C)C(=O)N[C@H](C)C(=O)[O-])C(=O)[O-])[C@@H](NC(C)=O)[C@@H](OP(=O)([O-])OP(=O)([O-])OC/C=C(/C)CC/C=C(/C)CC/C=C(/C)CC/C=C(/C)CC/C=C(/C)CC/C=C(/C)CC/C=C(/C)CC/C=C(/C)CC/C=C(\C)CC/C=C(\C)CCC=C(C)C)O[C@@H]2CO)O[C@H](CO)[C@@H](O)[C@@H]1O; InChIKey OXJNZXDFVLDLEI-MBCYCBSHSA-J

Synonyms: Undecaprenyl-diphospho-N-acetylmuramoyl-(N-acetylglucosamine)-L-alanyl-D-glutamyl-meso-2,6-diaminopimeloyl-D-alanyl-D-alanine; di-trans-octa-cis-undecaprenyl diphospho-[N-acetyl-alpha-D-glucosaminyl-(1->4)]-N-acetyl-alpha-D-muramoyl-L-alanyl-D-glutamyl-meso-2,6-diaminopimeloyl-D-alanyl-D-alanine

KEGG C05898; ChEBI 61388; BiGG uaagmda

Formed in:
- UDP-N-acetylglucosamine + Undecaprenyl-diphospho-N-acetylmuramoyl-L-alanyl-D-glutamyl-meso-2-6-diaminopimeloyl-D-alanyl-D-alanine <=> UDP + H+ + Undecaprenyl-diphospho-N-acetylmuramoyl--N-acetylglucosamine-L-ala-D-glu-meso-2-6-diaminopimeloyl-D-ala-D-ala (rxn03408, EC 2.4.1.227)
- Bactoprenyl diphosphate => Undecaprenyl-diphospho-N-acetylmuramoyl--N-acetylglucosamine-L-ala-D-glu-meso-2-6-diaminopimeloyl-D-ala-D-ala (rxn06718, EC 2.4.1.129)
Consumed in:
- ATP + NH3 + Undecaprenyl-diphospho-N-acetylmuramoyl--N-acetylglucosamine-L-ala-D-glu-meso-2-6-diaminopimeloyl-D-ala-D-ala <=> ADP + Phosphate + H+ + Undecaprenyl-diphospho-N-acetylmuramoyl-(N-acetylglucosamine)-L-alanyl-D-glutaminyl-meso-2,6-diaminopimeloyl-D-alanyl-D-alanine (rxn03409, EC 6.3.1.2)
- Undecaprenyl-diphospho-N-acetylmuramoyl--N-acetylglucosamine-L-ala-D-glu-meso-2-6-diaminopimeloyl-D-ala-D-ala <=> H+ + Bactoprenyl diphosphate + peptido_BS (rxn05265)
- H2O [inside] + 2 Undecaprenyl-diphospho-N-acetylmuramoyl--N-acetylglucosamine-L-ala-D-glu-meso-2-6-diaminopimeloyl-D-ala-D-ala [inside] <=> 2 H+ [inside] + 2 Bactoprenyl diphosphate [inside] + two linked disacharide pentapeptide murein units (uncrosslinked, middle of chain) [outside] (rxn08957)
- Undecaprenyl-diphospho-N-acetylmuramoyl--N-acetylglucosamine-L-ala-D-glu-meso-2-6-diaminopimeloyl-D-ala-D-ala [inside] + two linked disacharide pentapeptide murein units (uncrosslinked, middle of chain) [outside] => H2O [inside] + H+ [inside] + Bactoprenyl diphosphate [inside] + three linked disacharide pentapeptide murein units (uncrosslinked, middle of chain) [outside] (rxn08958)
- Undecaprenyl-diphospho-N-acetylmuramoyl--N-acetylglucosamine-L-ala-D-glu-meso-2-6-diaminopimeloyl-D-ala-D-ala <=> H+ + Bactoprenyl diphosphate + PeptidoglycansubunitofEscherichiacoli (rxn10076)
- Undecaprenyl-diphospho-N-acetylmuramoyl--N-acetylglucosamine-L-ala-D-glu-meso-2-6-diaminopimeloyl-D-ala-D-ala + Peptidoglycan polymer (n-1 subunits) <=> H+ + Bactoprenyl diphosphate + Peptidoglycan polymer (n subunits) (rxn10199)
- Undecaprenyl-diphospho-N-acetylmuramoyl--N-acetylglucosamine-L-ala-D-glu-meso-2-6-diaminopimeloyl-D-ala-D-ala [outside] <=> 0.8 D-Alanine [inside] + Bactoprenyl diphosphate [outside] + 0.9208 generic peptidoglycan (mass) [inside] (rxn12306)
- Undecaprenyl-diphospho-N-acetylmuramoyl--N-acetylglucosamine-L-ala-D-glu-meso-2-6-diaminopimeloyl-D-ala-D-ala <=> H+ + Bactoprenyl diphosphate + Peptidoglycan subunit of P.putida KT2440 (rxn12751)
- H2O [inside] + 2 Undecaprenyl-diphospho-N-acetylmuramoyl--N-acetylglucosamine-L-ala-D-glu-meso-2-6-diaminopimeloyl-D-ala-D-ala [inside] <=> 2 H+ [inside] + 2 Bactoprenyl diphosphate [outside] + two linked disacharide pentapeptide murein units (uncrosslinked, middle of chain) [outside] (rxn13645)
- Undecaprenyl-diphospho-N-acetylmuramoyl--N-acetylglucosamine-L-ala-D-glu-meso-2-6-diaminopimeloyl-D-ala-D-ala [outside] <=> H+ [inside] + Bactoprenyl diphosphate [outside] + PeptidoglycansubunitofEscherichiacoli [inside] (rxn13740)